Reaction: PMF [side 1] + alpha-L-fructofuranose [side 1] = PMF [side 2] + alpha-L-fructofuranose [side 2]
Mass and charge balanced. Transport between compartments.
Compounds:
- PMF (MNXM01; mnx:PMF), H, charge 1, SMILES [H+]
- alpha-L-fructofuranose (MNXM1107272; chebi:37727), C6H12O6, charge 0, SMILES OC[C@@H]1O[C@](O)(CO)[C@H](O)[C@H]1O

The same reaction in each source database:
- ModelSEED: H+ [outside] + alpha-L-fructofuranose [outside] = H+ [inside] + alpha-L-fructofuranose [inside]

Names: TRANS-RXNAVI-26524.ce.brachyexp.CPD-10729_CPD-10729

Source identifiers: ModelSEED rxn29569
MetaNetX MNXR178856
